Nfat5 (nuclear factor of activated T cells 5)
Mus musculus, TRRUST v2

Content: regulatory links found by sentence-based text mining and checked by hand

Activated targets (3):
- Akr1b1 (aldo-keto reductase family 1 member B): PMID 24631337
- Bax (BCL2-associated X protein): PMID 24631337
- Vegfc (vascular endothelial growth factor C): PMID 19412173

Repressed targets (1):
- Bcl2 (B cell leukemia/lymphoma 2): PMID 24631337
